sulfuric acid
Oncorhynchus mykiss, Comparative Toxicogenomics Database, MeSH C033158

Sulfuric acid results in decreased expression of mRNA:
- ATP4A, NBC (PMID 16985189)
